MNXR186248: cis,cis-delta13,25-3-oxo-C44:2-[acyl-carrier protein] synthase

Reaction: O-[S-(11Z,23Z-dotetracontadienoylpantetheine)-4'-phosphoryl]-L-serine residue (MNXM11014) + Malonyl-acyl-carrierprotein- (MNXM731940) = O-[S-3-oxo-(13Z,25Z-tetratetracontadienoylpantetheine)-4'-phosphoryl]-L-serine residue (MNXM11019) + CO2 (MNXM13) + ACP (MNXM740696)
Not balanced or not checked.
Compounds:
- O-[S-(11Z,23Z-dotetracontadienoylpantetheine)-4'-phosphoryl]-L-serine residue (MNXM11014; chebi:87893), C56H103N3O9PS*2, charge -1, SMILES [*]N[C@@H](COP(=O)([O-])OCC(C)(C)[C@@H](O)C(=O)NCCC(=O)NCCSC(=O)CCCCCCCCC/C=C\CCCCCCCCCC/C=C\CCCCCCCCCCCCCCCCCC)C([*])=O
- Malonyl-acyl-carrierprotein- (MNXM731940; seedM:cpd11492)
- O-[S-3-oxo-(13Z,25Z-tetratetracontadienoylpantetheine)-4'-phosphoryl]-L-serine residue (MNXM11019; chebi:87894), C58H105N3O10PS*2, charge -1, SMILES [*]N[C@@H](COP(=O)([O-])OCC(C)(C)[C@@H](O)C(=O)NCCC(=O)NCCSC(=O)CC(=O)CCCCCCCCC/C=C\CCCCCCCCCC/C=C\CCCCCCCCCCCCCCCCCC)C([*])=O
- CO2 (MNXM13; chebi:16526), CO2, charge 0, SMILES O=C=O
- ACP (MNXM740696; seedM:cpd11493)

The same reaction in each source database:
- ModelSEED rxn45347 (cis,cis-delta13,25-3-oxo-C44:2-[acyl-carrier protein] synthase): Malonyl-acyl-carrierprotein- + a cis,cis-delta11,23-C42:2-[acp] = CO2 + ACP + a cis,cis-delta13,25-3-oxo-C44:2-[acp]
